The terminal checkpoint and its regulation by SP85
Outside-In Signaling of Cellulose Synthesis by a Spore Coat Protein in Dictyostelium. Christopher M. West, et al. Eukaryot Cell. 2002 Apr;1(2):281-292. PMC118031, F9

Model for the terminal checkpoint and its regulation by SP85. (A) Delivery of the two major components of the coat, protein and cellulose, are proposed to be under control of separate signaling pathways which depend upon PK-A () and SplA (), respectively. SDF-2 () is suggested to initiate coat formation by stimulating exocytosis of future coat proteins from PSVs (upper arm; stage I). The pathway and timing of arrival of cellulose synthase (lower arm) at the plasma membrane are not known. Subsequent stage II events, including expulsion of water and cellulose synthesis await checkpoint execution. The checkpoint is suppressed from the time of PSV formation by SP85, a resident PSV protein that is later secreted to contribute to the coat. SP85 itself is regulated by the opposing activities of a C2 factor, which supports SP85-mediated suppression, and a C1 factor, which overcomes SP85 suppression, resulting in checkpoint activation. The effects of expressing NC1 and NC2 are interpreted as competitive inhibition of the actions of the C1 and C2 factors, respectively. Deposition of cellulose results in organization of the outer and inner layers (stage III), which depends on a second function of SP85. Locations of the inner, middle, and outer layers and the plasma membrane (pl. mem.) are noted. (B) SP85 is postulated to inhibit the checkpoint via a plasma membrane sensor, which transduces the inhibition signal intracellularly. The M or N domain of SP85 may bind the receptor directly or indirectly. Regulation of SP85 by the C2 and C1 factors are represented as locational. The deinhibiting influence of the C1 factor, itself presumably connected to a coat protein network, is proposed to relocate SP85 away from the sensor as a result of overall hydration. Inhibition of the checkpoint is relieved, and sporulation continues to stage II.
